Reaction: H2O + Propionamide <-> NH3 + Propanoate (SABIO-RK)

Gallus gallus: amidase (EC 3.5.1.4), Q90578. Source: The vitamin D3 hydroxylase-associated protein is a propionamide-metabolizing amidase enzyme (PMID 7840608).
  Propionamide + H2O => NH3 + Propanoate; tissue kidney; rate law Michaelis-Menten; pH 7.5, 25 °C; Km(Propionamide) 0.0079 M, concentration(unknown compound) 0.15 mg/ml, Vmax 2.783e-07 mol s^-1 g^-1, concentration(Propionamide) 0.005 to 0.1 M